Organism: Mus musculus
Source: TRRUST v2
Content: regulatory links found by sentence-based text mining and checked by hand

Repressed targets (3):
- Ascl1 (achaete-scute family bHLH transcription factor 1): PMID 23639443
- Tlx1 (T cell leukemia, homeobox 1): PMID 23639443
- Tlx3 (T cell leukemia, homeobox 3): PMID 23639443

Transcription factor: Prdm13 (PR domain containing 13)
